Rho(D) immune globulin (USP)
KEGG drug D05723
Also called: Rhodium immune human globulin; BayRho-D (TN)

[Efficacy]
Immunizing agent (passive)

[Diseases]
ITP

[Classification]
USP drug classification > Immunological Agents > Immunoglobulins > Rho(D) Immune Globulin (Human)

[Comment]
Product: D05723<US>

[Cross-references]
PubChem: 47207384
